JMJD6: pathway-derived functional interactions
Reactome functional interaction network. Organism: Homo sapiens.

- JMJD6 acts on [catalysis] H4C1, U2AF2.
- JMJD6 is acted on by [expression control] YY1.